3-sulfonatopyruvate(2-) (Homo sapiens): relations recorded in Recon X
These relations were computed from reaction records, so a cited paper may support only one of the underlying steps.

3-sulfonatopyruvate(2-) is produced from (S)-3-sulfonatolactate(2-) [PMID 3346220, 15758220]; 2-oxoglutarate(2-) [PMID 3346220]; L-cysteate(1-) [PMID 3346220].
3-sulfonatopyruvate(2-) is used to produce (S)-3-sulfonatolactate(2-) [PMID 3346220, 15758220]; 2-oxoglutarate(2-) [PMID 3346220]; L-cysteate(1-) [PMID 3346220].
3-sulfonatopyruvate(2-) reacts with L-glutamate(1-) [PMID 3346220].